Relations of Homo sapiens PYDC1 in Comparative Toxicogenomics Database, through Pathway Commons

PYDC1 is affected by Arsenic [PMID 32525701]; Lactic Acid [PMID 30851411]; Resveratrol [PMID 23557933]; benzo[a]pyrene [PMID 27901495]; copper(II) sulfate [PMID 19549813]; valproic acid [PMID 29154799].